Mypop (MGI:MGI:2446472)
Organism: Mus musculus
Type: Gene Ontology causal activity model

Annotated activities:
- Mypop has DNA binding [PMID 15615774]
- Mypop has DNA-binding transcription factor activity [PMID 15615774]
- Mypop has identical protein binding; input Mypop [PMID 15615774]
- Mypop acts causally upstream of or within negative regulation of transcription by RNA polymerase II [PMID 15615774]
- Mypop acts causally upstream of or within regulation of transcription by RNA polymerase II [PMID 15615774]
- Mypop has protein binding; input Pfn1 [PMID 15615774]
- Mypop has protein binding; input Pfn2 [PMID 15615774]
Other statements:
- Mypop (located in nucleus) [PMID 15615774]